Protein: RCAN1 (regulator of calcineurin 1)
Species: Homo sapiens
Database: PhosphoSitePlus regulatory sites
Protein type: Inhibitor
UniProt: P53805-2

Modified sites with a known effect (4):
- S93 phosphorylation: AQTLHIGsSHLAPPN | domain Calcipressin | function: protein stabilization | process: transcription, inhibited | note: enhances the inhibition of calcineurin activity | PMID 25753203
- S163 phosphorylation: PDKQFLIsPPASPPV | domain Calcipressin | function: activity, induced; protein degradation | process: transcription, altered | note: increases calcineurin-inhibiting activity of DSCR1; Phosphorylation of MCIP at S108/S112 by MEKK3 is required for activation of calcineurin/NFAT signaling. | PMID 12809556; 16126726
- S167 phosphorylation: FLISPPAsPPVGWKQ | domain Calcipressin | function: activity, induced; protein degradation | process: transcription, altered | note: increases calcineurin-inhibiting activity of DSCR1; Phosphorylation of MCIP at S108/S112 by MEKK3 is required for activation of calcineurin/NFAT signaling. | PMID 12809556; 16126726
- T247 phosphorylation: QTRRPEYtPIHLS__ | function: protein stabilization | process: transcription, inhibited | protein binding: PPP3CA (disrupted) | note: inhibits calcineurin phosphatase activity and NFAT-dependent transcription | PMID 21965663
